VMA3 (SGD:S000000753)
Organism: Saccharomyces cerevisiae S288C
Type: Gene Ontology causal activity model

Annotated activities:
- VMA3 acts in endocytosis [mutant phenotype: PMID 2145283]
- VMA3 acts in vacuole organization [mutant phenotype: PMID 2145283]
- VMA3 acts in intracellular copper ion homeostasis [mutant phenotype: PMID 9434348]
- VMA3 acts in intracellular iron ion homeostasis [mutant phenotype: PMID 9434348]
- VMA3 acts in protein targeting to vacuole [mutant phenotype: PMID 2145283]
- VMA3 acts in vacuolar acidification [mutant phenotype: PMID 2145283]
- VMA3 has proton transmembrane transporter activity [author statement supported by traceable reference: PMID 12482875]
Other statements:
- VMA3 (located in membrane) [direct assay: PMID 15252052]
- VMA3 (part of vacuolar proton-transporting V-type ATPase, V0 domain) [author statement supported by traceable reference: PMID 9442887]